# Congenital short bowel syndrome
KEGG disease H01477
Category: Congenital malformation

Congenital short bowel syndrome (CSBS) is an inherited intestinal disorder occurring in newborns and infants. Affected babies typically present a shortened bowel (approximately 50 cm) compared with normal length rages from 190 to 280 cm. CSBS causes malabsorption and the most common symptoms including chronic diarrhea, vomiting and weight loss, thus leading to failure to thrive. Gene mutation in coxsackie and adenovirus receptor-like membrane protein (CLMP) has been reported to be associated with this disease.

## Genes
  CLMP (CXADR like cell adhesion molecule)

## Pathways
  IGSF CAM signaling (hsa04517)

## Networks
  IgSF CAM signaling (nt06546)

## Parent group
  Short bowel syndrome

## Classification
  Human diseases in ICD-11 classification > 19 Certain conditions originating in the perinatal period > Digestive system disorders of fetus or newborn > KB89  Neonatal malabsorption syndromes
  Pathway-based classification of diseases > Cellular processes > nt06546  IgSF CAM signaling

## Comment
  Acquired small bowel syndrome is described in H01469.

## Cross-references
  ICD-11: KB89.1
  MeSH: D007418
  OMIM: 615237

## References
  van der Werf CS et al. Congenital Short Bowel Syndrome: from clinical and genetic diagnosis to the molecular mechanisms involved in intestinal elongation. Biochim Biophys Acta 1852:2352-61 (2015) doi:10.1016/j.bbadis.2015.08.007
  Wales PW and Christison-Lagay ER. Short bowel syndrome: epidemiology and etiology. Semin Pediatr Surg 19:3-9 (2010) doi:10.1053/j.sempedsurg.2009.11.001
  Van Der Werf CS et al. CLMP is required for intestinal development, and loss-of-function mutations cause congenital short-bowel syndrome. Gastroenterology 142:453-462.e3 (2012) doi:10.1053/j.gastro.2011.11.038
